# etoposide-induced 2.4 mRNA
KEGG ortholog K10134
Symbol: EI24

[Pathways]
  p53 signaling pathway (map04115)

[Genes in model organisms]
  Homo sapiens (human): EI24
  Mus musculus (house mouse): Ei24
  Drosophila melanogaster (fruit fly): tank
  Caenorhabditis elegans (nematode): epg-4
  Arabidopsis thaliana (thale cress): AT4G06676
  Rattus norvegicus (rat): Ei24
  Danio rerio (zebrafish): ei24
  Oryza sativa japonica (Japanese rice): 9272266

[References]
  Polyak K et al. A model for p53-induced apoptosis. Nature 389:300-5 (1997) PMID:9305847
